Potential CSW-dependent mechanisms for life span regulation
The Phosphatase CSW Controls Life Span by Insulin Signaling and Metabolism Throughout Adult Life in Drosophila. Leonardo R. Ruzzi, et al. Front Genet. 2020;11:364. PMC7221067, F7

Schematic representation of potential CSW-dependent mechanisms for life span regulation. CSW-mediated life span modulation depending on organs regulating energy resources acquired by feeding, like gut, fat body, and neurons. Arrows between them indicate subsequent effects. Through the insulin-like growth factor signaling (IIS) pathway, CSW in fat body and neurons produced systemic effect on all peripheral tissues such as metabolic homeostasis and aging delay. Likely, CSW acting in gut mediates IIS pathway-dependent local effects (see ). Different tissues are not equally sensitive to loss-of-function (LOF) and gain-of-function (GOF) csw alleles.

Automatic matches of the figure's words to Drosophila melanogaster gene names (unchecked): On, InR, csw, Akt, ali
